4alpha-Methylfecosterol (cpd14513) in ModelSEED biochemistry

formula C29H48O, charge 0, mass 412.0; SMILES C=C(CC[C@@H](C)[C@H]1CC[C@H]2C3=C(CC[C@]12C)[C@@]1(C)CC[C@H](O)[C@@H](C)[C@@H]1CC3)C(C)C; InChIKey QLDNWJOJCDIMKK-XLFBYWHPSA-N

Synonyms: 4alpha-methyl-5alpha-ergosta-8,14,24(28)-dien-3beta-ol; 4alpha-methyl-5alpha-ergosta-8,24-dien-3beta-ol

KEGG C15776; MetaCyc CPD-4081; BiGG mfecostrl

Formed in:
- NADPH + H+ + delta8,14 -Sterol <=> NADP + 4alpha-Methylfecosterol (rxn07314, EC 1.3.1.70)
- 2 NADPH + delta8,14 -Sterol => 2 NADP + 4alpha-Methylfecosterol (rxn30821)
Consumed in:
- 4alpha-Methylfecosterol <=> 24-Methylene lophenol (rxn07315, EC 5.3.3.5)